Reaction: H2O + Deamino-NAD+ + Propanal <-> H+ + Propanoate + Deamino-NADH (SABIO-RK)

Rattus norvegicus: aldehyde dehydrogenase (NAD+) (EC 1.2.1.3).
  Deamino-NAD+ + H2O + Propanal => Propanoate + H+ + Deamino-NADH; rate law Michaelis-Menten; pH 9.6, 25 °C; Vmax 2.275e-05 mol s^-1 g^-1, concentration(Propanal) 0.0033 M, Km(Deamino-NAD+) 0.00231 M
Rattus norvegicus: aldehyde dehydrogenase [NAD(P)+] (EC 1.2.1.5).
  H2O + Deamino-NAD+ + Propanal => H+ + Deamino-NADH + Propanoate; rate law Michaelis-Menten; pH 9.6, 25 °C; Vmax 6.433e-06 mol s^-1 g^-1, concentration(Propanal) 0.0033 M, Km(Deamino-NAD+) 1.68e-05 M